Short-rib thoracic dysplasia
KEGG disease H02157
Category: Congenital malformation

Short-rib thoracic dysplasia (SRTD) is a group of autosomal recessive skeletal ciliopathies. The ciliary machinery has been implicated in more than a dozen disorders, now called ciliopathies. Primary cilia play a vital role in transduction of signals in the hedgehog pathway that is especially important in skeletal development.

[Genes]
- (SRTD2) IFT80 (intraflagellar transport 80)
- (SRTD3) DYNC2H1 (dynein cytoplasmic 2 heavy chain 1)
- (SRTD4) TTC21B (tetratricopeptide repeat domain 21B)
- (SRTD5) WDR19 (WD repeat domain 19)
- (SRTD6) NEK1 (NIMA related kinase 1)
- (SRTD7) WDR35 (WD repeat domain 35)
- (SRTD8) DYNC2I1 (dynein 2 intermediate chain 1)
- (SRTD9) IFT140 (intraflagellar transport 140)
- (SRTD10) IFT172 (intraflagellar transport 172)
- (SRTD11) DYNC2I2 (dynein 2 intermediate chain 2)
- (SRTD13) CEP120 (centrosomal protein 120)
- (SRTD14) JBTS23 (KIAA0586)
- (SRTD15) DYNC2LI1 (dynein cytoplasmic 2 light intermediate chain 1)
- (SRTD16) IFT52 (intraflagellar transport 52)
- (SRTD17) DYNLT2B (dynein light chain Tctex-type 2B)
- (SRTD18) IFT43 (intraflagellar transport 43)
- (SRTD19) IFT81 (intraflagellar transport 81)
- (SRTD20) INTU (inturned planar cell polarity protein)
- (SRTD21) JBTS38 (KIAA0753)
- (SRTD22) FGF4 (fibroblast growth factor 4)

[Networks]
- Regulation of kinetochore-microtubule interactions (nt06515)
- MAPK signaling (nt06526)
- Cytoskeleton in neurons (nt06541)

[Disease pathway maps]
- MAPK signaling pathway (hsa04010)

[Subgroups]
- Asphyxiating thoracic dystrophy
- Short rib-polydactyly syndrome

[Classification]
- Human diseases in ICD-11 classification > 20 Developmental anomalies > Multiple developmental anomalies or syndromes > LD24  Syndromes with skeletal anomalies as a major feature
- Pathway-based classification of diseases > Signal transduction > nt06526  MAPK signaling
- Pathway-based classification of diseases > Cellular process > nt06515  Regulation of kinetochore-microtubule interactions
- Pathway-based classification of diseases > Cellular process > nt06541  Cytoskeleton in neurons

[Cross-references]
- ICD-11: LD24.B
- MeSH: D012779 C537599 C537571
- OMIM: 208500 611263 613091 613819 614376 263520 614091 613602 615503 266920 615630 615633 616300 616546 617088 617102 617405 617866 617895 617925 619479 621260

[References]
- Huber C and Cormier-Daire V. Ciliary disorder of the skeleton. Am J Med Genet C Semin Med Genet 160C:165-74 (2012) doi:10.1002/ajmg.c.31336
- Beales PL et al. IFT80, which encodes a conserved intraflagellar transport protein, is mutated in Jeune asphyxiating thoracic dystrophy. Nat Genet 39:727-9 (2007) PMID:17468754 [SRTD2]
- Dagoneau N et al. DYNC2H1 mutations cause asphyxiating thoracic dystrophy and short rib-polydactyly syndrome, type III. Am J Hum Genet 84:706-11 (2009) PMID:19442771 [SRTD3]
- Davis EE et al. TTC21B contributes both causal and modifying alleles across the ciliopathy spectrum. Nat Genet 43:189-96 (2011) PMID:21258341 [SRTD4]
- Bredrup C et al. Ciliopathies with Skeletal Anomalies and Renal Insufficiency due to Mutations in the IFT-A Gene WDR19. Am J Hum Genet 89:634-43 (2011) PMID:22019273 [SRTD5]
- Thiel C et al. NEK1 mutations cause short-rib polydactyly syndrome type majewski. Am J Hum Genet 88:106-14 (2011) PMID:21211617 [SRTD6]
- Mill P et al. Human and mouse mutations in WDR35 cause short-rib polydactyly syndromes due to abnormal ciliogenesis. Am J Hum Genet 88:508-15 (2011) PMID:21473986 [SRTD7]
- McInerney-Leo AM et al. Short-rib polydactyly and Jeune syndromes are caused by mutations in WDR60. Am J Hum Genet 93:515-23 (2013) PMID:23910462 [SRTD8]
- Perrault I et al. Mainzer-Saldino syndrome is a ciliopathy caused by IFT140 mutations. Am J Hum Genet 90:864-70 (2012) PMID:22503633 [SRTD9]
- Halbritter J et al. Defects in the IFT-B component IFT172 cause Jeune and Mainzer-Saldino syndromes in humans. Am J Hum Genet 93:915-25 (2013) PMID:24140113 [SRTD10]
- Schmidts M et al. Mutations in the gene encoding IFT dynein complex component WDR34 cause Jeune asphyxiating thoracic dystrophy. Am J Hum Genet 93:932-44 (2013) PMID:24183451 [SRTD11]
- Shaheen R et al. A founder CEP120 mutation in Jeune asphyxiating thoracic dystrophy expands the role of centriolar proteins in skeletal ciliopathies. Hum Mol Genet 24:1410-9 (2015) PMID:25361962 [SRTD13]
- Alby C et al. Mutations in KIAA0586 Cause Lethal Ciliopathies Ranging from a Hydrolethalus Phenotype to Short-Rib Polydactyly Syndrome. Am J Hum Genet 97:311-8 (2015) PMID:26166481 [SRTD14]
- Taylor SP et al. Mutations in DYNC2LI1 disrupt cilia function and cause short rib polydactyly syndrome. Nat Commun 6:7092 (2015) PMID:26077881 [SRTD15]
- Girisha KM et al. A homozygous nonsense variant in IFT52 is associated with a human skeletal ciliopathy. Clin Genet 90:536-539 (2016) PMID:26880018 [SRTD16]
- Schmidts M et al. TCTEX1D2 mutations underlie Jeune asphyxiating thoracic dystrophy with impaired retrograde intraflagellar transport. Nat Commun 6:7074 (2015) PMID:26044572 [SRTD17]
- Duran I et al. Mutations in IFT-A satellite core component genes IFT43 and IFT121 produce short rib polydactyly syndrome with distinctive campomelia. Cilia 6:7 (2017) PMID:28400947 [SRTD18]
- Duran I et al. Destabilization of the IFT-B cilia core complex due to mutations in IFT81 causes a Spectrum of Short-Rib Polydactyly Syndrome. Sci Rep 6:34232 (2016) PMID:27666822 [SRTD19]
- Toriyama M et al. The ciliopathy-associated CPLANE proteins direct basal body recruitment of intraflagellar transport machinery. Nat Genet 48:648-56 (2016) PMID:27158779 [SRTD20]
- Hammarsjo A et al. Novel KIAA0753 mutations extend the phenotype of skeletal ciliopathies. Sci Rep 7:15585 (2017) PMID:29138412 [SRTD21]
- Watts LM et al. Biallelic FGF4 Variants Linked to Thoracic Dystrophy and Respiratory Insufficiency. Clin Genet 108:479-485 (2025) PMID:40259859 [SRTD22]
